Fatty acid biosynthesis in Shewanella oneidensis (strain ATCC 700550 / JCM 31522 / CIP 106686 / LMG 19005 / NCIMB 14063 / MR-1)

Class: Lipid metabolism

Member: Acyl carrier protein, gene acpP (SO_2775), UniProt Q8EDH4
  Location: Cytoplasm
  Function: Carrier of the growing fatty acid chain in fatty acid biosynthesis.
  Evidence for the pathway: by sequence model
Member: 3-hydroxydecanoyl-[acyl-carrier-protein] dehydratase, gene fabA (SO_1856), UniProt Q8EFV9, EC 4.2.1.59, 5.3.3.14
  a (3R)-hydroxyacyl-[ACP] = a (2E)-enoyl-[ACP] + H2O [RHEA:13097]
  (3R)-hydroxydecanoyl-[ACP] = (2E)-decenoyl-[ACP] + H2O [RHEA:41860]
  (2E)-decenoyl-[ACP] = (3Z)-decenoyl-[ACP] [RHEA:23568]
  Location: Cytoplasm
  Evidence for the pathway: by sequence model
Member: Beta-ketoacyl-[acyl-carrier-protein] synthase III, gene fabH (SO_2778), UniProt Q8EDH1, EC 2.3.1.180
  malonyl-[ACP] + acetyl-CoA + H(+) = 3-oxobutanoyl-[ACP] + CO2 + CoA [RHEA:12080]
  Location: Cytoplasm
  Function: Catalyzes the condensation reaction of fatty acid synthesis by the addition to an acyl acceptor of two carbons from malonyl-ACP. Catalyzes the first condensation reaction which initiates fatty acid synthesis and may therefore play a role in governing the total rate of fatty acid production. Possesses both acetoacetyl-ACP synthase and acetyl transacylase activities. Its substrate specificity determines the biosynthesis of branched-chain and/or straight-chain of fatty acids.
  Evidence for the pathway: by sequence model
Member: Enoyl-[acyl-carrier-protein] reductase [NADH], gene fabV (SO_1800), UniProt Q8EG14, EC 1.3.1.9
  a 2,3-saturated acyl-[ACP] + NAD(+) = a (2E)-enoyl-[ACP] + NADH + H(+) [RHEA:10240]
  Evidence for the pathway: by sequence model
